iCstr1116FB23 (BioModels MODEL2304270004): Exchange and demand reactions
Organism: Corynebacterium striatum
219 reactions.

Boundary reactions, default, leaves the system: Aminoacetaldehyde; Heme O C49H56FeN4O5; Lipoate (protein bound); Siroheme C42H36FeN4O16.

Boundary reactions, default, both ways: 1,2-Diacyl-sn-glycerol (dihexadecanoyl, n-C16:0); 1,2-Diacyl-sn-glycerol (dioctadecanoyl, n-C18:0); 1 Acyl sn glycerol hexadecanoate; 1 Acyl sn glycerol octadecanoate; 1 Acyl sn glycerol nC181d9; 1 Acyl sn glycerol nC182d9d12; 3 Hydroxy 4 acetylthiobutanoic acid; 3-hydroxycinnamic acid; 3-Methylbutanoic acid; 4-Aminobutanoate; 4-aminobenzoyl-glutamate; 4-Amino-5-hydroxymethyl-2-methylpyrimidine; 4-Hydroxy-benzyl alcohol; 4-Hydroxyphenylacetate; 5-Dehydro-D-gluconate; 5'-deoxyribose; 5-Methylcytosine; 6 acetylthiohexanoic acid; L-alanine-L-glutamate; 3 hydroxy cis myristol 7 en; 3 hydroxyoctanoic acid; 3 Hydroxypentanoic acid; 4-aminobenzoate-glutamate; Acetate; Acetoacetate; Acetaldehyde; N-Acetyl-D-glucosamine; R Acetoin; Acetyl-cystine-bimane; Beta-Alanine; Ala L asp L; Ala L glu L; Ala-L-Thr-L; D-Alanine; L-Alanine; Ala-Gln; Ala-His; Ala-Leu; L-alanylglycine; L alaninylhistidine; L alaninylthreonine; L alaninyltryptophan; N-Acetyl-D-glucosamine(anhydrous)N-Acetylmuramic acid; Arbutin 6-phosphate; Arbutin; L-Arginine; L-Asparagine; Arsenite; L-Aspartate; Bimane; R R 2 3 Butanediol; Butyrate (n-C4:0); Benzoate; Calcium; Cys Gly; Choline; Citrate; Chloride; Carboxymycobactin T (R=8 carbon, final carbon is carboxyl group); CO2; Co2+; 4-Cresol; Copper; Cu+; Hydrogen cyanide; L-Cysteine; 1 2 Diacyl sn glycerol nC181d9; 1 2 Diacyl sn glycerol nC182d9d12; Decanoate (n-C10:0); 4,5-dihydroxy-2,3-pentanedione; Deoxyribose; Fe2+; Iron (Fe3+); Fe(III)dicitrate; Ferrypyoverdine P putida KT2440 specific; Formate; D-Fructose; Fumarate; Sn-Glycero-3-phosphoethanolamine; D-Galactose; D-Glucosamine; D-Glucose; D-Gluconate; D-Glucuronate; L-Glutamine; L-Glutamate; Gly asn L; Gly asp L; Glycine; Gly-Gln; Gly glu L; Gly-Leu; Gly-Met; Gly-Phe; Gly pro L; Gly-Tyr; D-Glyceraldehyde; Glycine betaine; Glycerol 3-phosphate; Glycerol; Glycolate; L glycinylglutamine; L glycinylglutamate; Glycylglycine; Glycine-glycine-glutamine tripeptide; L Glycinylmethionine; L glycinylserine; Reduced glutathione; Guanine; Hydrogen peroxide; H2O; Hydrogen sulfide; H+; Hexadecanoate (n-C16:0); L-Histidine; L histidinylglycine; L histidinylhistidine; L-Homoserine; Hexanoate (n-C6:0); Hypoxanthine; L-Isoleucine; Indole 3 acetate; Myo-Inositol; Iron bound extracellular staphyloferrin A; Iron bound extracellular staphyloferrin B; Potassium; D-Lactate; L-Lactate; Lactose; L-Leucine; Leucylleucine; Lipoate; Linoleic acid (all cis C18:2) n-6; L-Lysine; Lysine-glutamine-glycine tripeptide; L-Malate; Maltose; Maltoheptaose; D-Mannose 1-phosphate; D-Mannose; Met L ala L C8H16N2O3S; D-Methionine; L-Methionine; L-methionine-R-sulfoxide; L-Methionine Sulfoxide; Magnesium; S-Methyl-L-methionine; Manganese; D-Mannitol; Molybdate.

Boundary reactions, default, both ways: (2R,4S)-2-methyl-2,3,3,4-tetrahydroxytetrahydrofuran; Nitrous oxide; Ammonium; NMN; Nitrite; Nitrate; Nitric oxide; O2; Octadecanoate (n-C18:0); Octadecenoate (n-C18:1); Octanoate (n-C8:0); L-Ornithine; Phenylacetaldehyde; Phenylethyl alcohol; Phenethylamine; L-Phenylalanine; Protoheme C34H30FeN4O4; Phosphate; (R)-Pantothenate; Propionate (n-C3:0); L-Proline; L-Prolinylglycine; Proline-histidine-glutamine tripeptide; Putrescine; Pyoverdine P putida specific; Pyruvate; Raffinose; D-Ribose; Sulfur; Salicylate; Salmochelin-S4; Salmochelin-S4-Fe-III; D-Sorbitol; L-Serine; Serine-glutamine-glycine tripeptide; Shikimate; Sulfite; Sulfate; Spermidine; Staphyloferrin A; Staphyloferrin B; Succinate; Sucrose; Triacylglycerol hexadecanoate; Triacylglycerol octadecanoate; Triacylglycerol nC181d9; Triacylglycerol nC182d9d12; Taurine; Thiocyanate; Thiamin; L-Threonine; Trehalose; L-Tryptophan; Thiosulfate; L-Tyrosine; Uracil; Urea; L-Valine; Xanthosine; D-Xylose; Zinc; Sodium; Nickel; Biotin; 3,4-Dihydroxybenzoate / Protocatechuic acid.